cytochrome P450 family 2 subfamily E1
KEGG ortholog K07415
Symbol: CYP2E1
EC: 1.14.14.-

Reactions catalysed
- Dehydroepiandrosterone + H+ + Oxygen + NADPH <=> 16alpha-Hydroxydehydroepiandrosterone + NADP+ + H2O (R03408)
- Naphthalene + NADPH + Oxygen + H+ <=> (1R,2S)-Naphthalene 1,2-oxide + NADP+ + H2O (R07000)
- Naphthalene + NADPH + Oxygen + H+ <=> (1S,2R)-Naphthalene 1,2-oxide + NADP+ + H2O (R07001)
- 1-Nitronaphthalene + NADPH + Oxygen + H+ <=> 1-Nitronaphthalene-7,8-oxide + NADP+ + H2O (R07021)
- 1-Nitronaphthalene + NADPH + Oxygen + H+ <=> 1-Nitronaphthalene-5,6-oxide + NADP+ + H2O (R07022)
- Arachidonate + [Reduced NADPH---hemoprotein reductase] + Oxygen <=> 19(S)-HETE + [Oxidized NADPH---hemoprotein reductase] + H2O (R07046)
- Linoleate + Oxygen + NADPH + H+ <=> 9(10)-EpOME + NADP+ + H2O (R07055)
- Linoleate + Oxygen + NADPH + H+ <=> 12(13)-EpOME + NADP+ + H2O (R07056)
- Bromobenzene + NADPH + Oxygen + H+ <=> Bromobenzene-3,4-oxide + NADP+ + H2O (R07066)
- Bromobenzene + NADPH + Oxygen + H+ <=> Bromobenzene-2,3-oxide + NADP+ + H2O (R07068)
- 4-Bromophenol + NADPH + Oxygen + H+ <=> 4-Bromophenol-2,3-epoxide + NADP+ + H2O (R07075)
- 1,1-Dichloroethylene + NADPH + Oxygen + H+ <=> 2,2-Dichloroacetaldehyde + NADP+ + H2O (R07088)
- 1,1-Dichloroethylene + NADPH + Oxygen + H+ <=> 1,1-Dichloroethylene epoxide + NADP+ + H2O (R07089)
- 1,1-Dichloroethylene + NADPH + Oxygen + H+ <=> Chloroacetyl chloride + NADP+ + H2O (R07090)
- Trichloroethene + NADPH + Oxygen + H+ <=> TCE epoxide + NADP+ + H2O (R07098)
- Trichloroethene + NADPH + Oxygen + H+ <=> Chloral + NADP+ + H2O (R07099)
- Trichloroethanol + 2 NADPH + 2 Oxygen + 2 H+ <=> Trichloroacetate + 2 NADP+ + 3 H2O (R07107)
- 1,2-Dibromoethane + NADPH + Oxygen + H+ <=> 2-Bromoacetaldehyde + NADP+ + H2O + Hydrobromic acid (R07112)
- Felbamate + NADPH + H+ + Oxygen <=> p-Hydroxyfelbamate + NADP+ + H2O (R08303)
- Felbamate + NADPH + H+ + Oxygen <=> 2-Hydroxyfelbamate + NADP+ + H2O (R08304)
- 4-(N-Nitrosomethylamino)-1-(3-pyridyl)-1-butanone + Oxygen + NADPH + H+ <=> 4-[(Hydroxymethyl)nitrosoamino]-1-(3-pyridinyl)-1-butanone + H2O + NADP+ (R09421)
- Acetylhydrazine + NADPH + H+ + Oxygen <=> Hepatotoxins + NADP+ + H2O (R11904)

Pathways
- Steroid hormone biosynthesis (map00140)
- Arachidonic acid metabolism (map00590)
- Linoleic acid metabolism (map00591)
- Metabolism of xenobiotics by cytochrome P450 (map00980)
- Drug metabolism - cytochrome P450 (map00982)
- Drug metabolism - other enzymes (map00983)
- Metabolic pathways (map01100)
- Non-alcoholic fatty liver disease (map04932)
- Alcoholic liver disease (map04936)
- Chemical carcinogenesis - DNA adducts (map05204)
- Chemical carcinogenesis - reactive oxygen species (map05208)

Functional classification
- KEGG Orthology (KO) > Brite Hierarchies > Protein families: metabolism > Cytochrome P450
- Cytochrome P450 > Cytochrome P450, animal type > CYP2 family

Genes in model organisms
- Homo sapiens (human): CYP2E1
- Mus musculus (house mouse): Cyp2e1
- Rattus norvegicus (rat): Cyp2e1

References
- Song BJ et al. Complementary DNA and protein sequences of ethanol-inducible rat and human cytochrome P-450s. Transcriptional and post-transcriptional regulation of the rat enzyme. J Biol Chem 261:16689-97 (1986) PMID:3782137
